EC 2.3.1.88: peptide alpha-N-acetyltransferase (BRENDA)
Reaction: acetyl-CoA + peptide = CoA + Nalpha-acetylpeptide
Class: Transferases > Acyltransferases > Transferring groups other than aminoacyl groups
Synonyms: acetyltransferase, peptide N-terminal, AlbA, amino-terminal amino acid-acetylating enzyme, ARD1, ARD1-NAT1, ARD1-NATH protein acetyltransferase complex, Arrest Defective1, beta-endorphin acetyltransferase, daf-31, DNA/RNA-binding protein Alba, EGAP, embryonic growth-associated protein, hARD2, hNaa10p, hNaa15p, hNaa16p, hNat1, hNat2, hNat5, MAK30, N-acetyltransferase, N-alpha-acetyltransferase 30, N-terminal acetyltransferase, Nalpha-acetyltransferase, Nalpha-acetyltransferase NatA, NAT, NatA, peptide acetyltransferase, protein N-terminal acetyltransferase, ssArd1, SSO0209, Ta0058, Ta1140, Xat-1